MNXR162235: Phospholipase D (18:1(9Z)/18:3(9Z,12Z,15Z)) (phosphatidylethanolamine)

Reaction: 1-9-octadecenoyl-2-9,12,15-octadecatrienoyl-sn-glycerol-3-phosphate + ethanolamine = Phosphatidylethanolamine(18:1(9Z)/18:3(9Z,12Z,15Z)) + H2O
Not balanced or not checked.
Compounds:
- 1-9-octadecenoyl-2-9,12,15-octadecatrienoyl-sn-glycerol-3-phosphate (MNXM1093556; biggM:pa1819Z183n3)
- ethanolamine (MNXM218; chebi:57603), C2H8NO, charge 1, SMILES [NH3+]CCO
- Phosphatidylethanolamine(18:1(9Z)/18:3(9Z,12Z,15Z)) (MNXM1093880; biggM:pe1819Z183n3)
- H2O (WATER; mnx:WATER), H2O, charge 0, SMILES [H]O[H]

The same reaction in each source database:
- BiGG PLDPE_OLE_ALNA_c (Phospholipase D (18:1(9Z)/18:3(9Z,12Z,15Z)) (phosphatidylethanolamine)): Ethanolamine + H+ + 1-9-octadecenoyl-2-9,12,15-octadecatrienoyl-sn-glycerol-3-phosphate = H2O H2O + Phosphatidylethanolamine(18:1(9Z)/18:3(9Z,12Z,15Z))
